RHEA:26434: tryptophan synthase (indole-salvaging)

Enzyme classification: EC 4.2.1.122, tryptophan synthase (indole-salvaging)
Equation: indole + L-serine = L-tryptophan + H2O
Left side:
- indole [1H-indole]: CHEBI:16881; formula C8H7N, charge 0; SMILES c1ccc2[nH]ccc2c1
- L-serine [L-serine zwitterion]: CHEBI:33384; formula C3H7NO3, charge 0; SMILES [NH3+][C@@H](CO)C(=O)[O-]
Right side:
- L-tryptophan [L-tryptophan zwitterion]: CHEBI:57912; formula C11H12N2O2, charge 0; SMILES [NH3+][C@@H](Cc1c[nH]c2ccccc12)C(=O)[O-]
- H2O [water]: CHEBI:15377; formula H2O, charge 0; SMILES O
Reaction SMILES (left to right): C1=CC2=C/C=C\C=C\2N1.[NH3+][C@@H](CO)C(=O)[O-]>>[NH3+][C@@H](CC1=CNC2=C1C=CC=C2)C(=O)[O-].[H]O[H]
Status: approved, chemically balanced.
Gene Ontology function: GO:0052684 L-serine hydro-lyase (adding indole, L-tryptophan-forming) activity
Cross-references: EcoCyc RXN0-2382; MetaCyc RXN0-2382; KEGG R00674
Comment: RHEA:26434 part of RHEA:10532

Literature: PMID:16526091, PMID:3053720, PMID:16590328, PMID:10353823, PMID:11756459
